Ortholog: nuclear migration protein JNM1
KEGG ortholog K18599
Symbol: JNM1

## Functional classification
- KEGG Orthology (KO) > Brite Hierarchies > Protein families: signaling and cellular processes > Cytoskeleton proteins
- Cytoskeleton proteins > Eukaryotic cytoskeleton proteins > Microtubules > Tubulin-binding proteins > Dynactins

## Genes in model organisms
- Saccharomyces cerevisiae (budding yeast): JNM1

## Cross-references
- COG: COG1196

## References
- Kahana JA et al. The yeast dynactin complex is involved in partitioning the mitotic spindle between mother and daughter cells during anaphase B. Mol Biol Cell 9:1741-56 (1998) PMID:9658168
